# DWA-2
KEGG glycan G00872
Also called: Chondroitin 4-sulfate; (GalNAc)1 (GlcA)1 (S)1

## Properties
  Mass: 477.4
  Composition: (GalNAc)1 (GlcA)1 (S)1

## Reactions
  G13043 + H2O <=> DWA-2 + N-Acetylgalactosamine (R07824, EC 3.2.1.35)
  G12336 + H2O <=> DWA-2 + N-Acetylgalactosamine 4-sulfate (R07825, EC 3.2.1.35)

## Pathways
  Glycosaminoglycan degradation (map00531)
  Metabolic pathways (map01100)

## Modules
  Dermatan sulfate degradation (M00076)
  Chondroitin sulfate degradation (M00077)

## Cross-references
  CCSD
  :
  3455
  4873
  29983
  43481
  45397
  45407
  45413
  GlyTouCan:
  G92988PL
  JCGGDB:
  JCGG-STR008350

## References
  Maeda N et al. Heterogeneity of the chondroitin sulfate portion of phosphacan/6B4 proteoglycan regulates its binding affinity for pleiotrophin/heparin binding growth-associated molecule. J Biol Chem 278:35805-11 (2003) PMID:12840014
